Organism: Bos taurus
Type: enzyme
General function: Energy production and conversion
Specific function: Core subunit of the mitochondrial membrane respiratory chain NADH dehydrogenase (Complex I) that is believed to belong to the minimal assembly required for catalysis. Complex I functions in the transfer of electrons from NADH to the respiratory chain. The immediate electron acceptor for the enzyme is believed to be ubiquinone.

Associated metabolites
Ubiquinol; QH2; NADH; Ubiquinone; Ubiquinol-6

Protein: NADH-ubiquinone oxidoreductase chain 2 (gene ND2, UniProt Q6QTH0, BMDBP00314)